# yvrPON

Organism: Bacillus subtilis 168
Source: DBTBS 4.1

Genes
Genes Synonyms Direction Genome position Function COG ID
yvrP
- 3414023..3415216 COG0845M
yvrO
- 3413350..3414039 COG1136V
yvrN yvrM - 3412128..3413357 COG0577V

Operon evidence: Genome analysis
Reference:

Promoters

Binding factor Regulation Location Absolute position Binding seq.(cis-element) Experimental evidence
ComK Positive ND 3415410..3415429 ATATGACTTGATTAAAAATG Ogura M, et al. (2002): AR RG HM DB
ComK Positive ND 3415373..3415393 TGTATGAAAAAATCCCGGTTT Ogura M, et al. (2002): AR RG HM DB

Terminator

Terminator sequence Absolute position Position from stop codon Free energy [kcal/mol] Downstream of
CGCTATGAATAAAAAGAACGCATCCAATTGGAATGCGTTCTTTTTTTAGCTGGGA
               >>>>>>>>>>    <<<<<<<<<<<
3412100..3412124
4..28
-15.6
yvrN
